Type: fusion protein
Organism: Homo sapiens

Curated causal relations that act on it:
- Ionizing radiation (stimulus) up-regulates [this fusion protein] (indirect).
  Evidence (PMID 23128507; Homo sapiens): In PTC, genomic rearrangements juxtapose the RET tyrosine kinase domain to unrelated genes, thereby creating dominantly transforming oncogenes, denominated RET/PTC. The RET/PTC rearrangements are the 2nd most common genetic alteration described in PTC and observed in ∼13–43% of cases, mostly in pediatric cancers or in individuals exposed to ionizing radiation from nuclear accidents

Regulated entity: CCDC6-RET
Identifier: SIGNOR-FP9